A biochemical reaction

Equation:
Streptothricin F + H2O <=> Streptothricin F acid

Compounds:
- H2O (C00001, H2O)
- Streptothricin F (C19785, C19H34N8O8)
- Streptothricin F acid (C19786, C19H36N8O9)

Substrate-product pairs:
- Streptothricin F / Streptothricin F acid (RC02597)

This reaction is streptothricin-F hydrolase.
KEGG reaction R09657

Enzymes:
- streptothricin hydrolase (EC 3.5.2.19)

Cross-references:
- RHEA: 28141
